Curated chemical-gene interactions, Comparative Toxicogenomics Database
Organism: Diplodus cervinus

Effects on cell and tissue processes:
- the compound inhibits the reaction [Mercury results in decreased thioredoxin-disulfide reductase activity], in Liver (PMID 22888199)

Compound: Selenium (MeSH D012643)
